Pathway figure: Drosophila melanogaster R8 cell fate by the Hippo pathway
Paper: Crumbs and the apical spectrin cytoskeleton regulate R8 cell fate in the Drosophila eye. Jonathan M. Pojer, et al. PLoS Genet. 2021 Jun;17(6):e1009146. PMC8211197, F1
Candidate Drosophila melanogaster genes, from OCR of the figure and alias matching: Nuc, Rh3, ss, wts, Rh5, yki, Rh4, melt, Pale, Rh6, sqh, jub, sd, sav, mats, crb, cr-b, kibra, Mer

Caption: (A-A’) Schematic diagram of a D. melanogaster ommatidium. Yellow cells are R1-7 photoreceptor cells; orange cells are R8 photoreceptor cells; grey cells are other cells in the ommatidium. Blue circles are photoreceptor nuclei (nuc.); red lines/circles are rhabdomeres (rhab.). (A) Longitudinal section of an ommatidium. Note that R7 and R8 cells share the same optic path. The thick black line indicates approximately where the transverse section (A’) is drawn from. The distal section of the retina (towards the lens and outer surface of the eye) is to the top; the proximal section of the retina (towards the brain) is to the bottom. (A’) Transverse section of the proximal section of an ommatidium, showing the R8 cell. The anterior of the retina is to the left; the equator of the retina is to the bottom. (B) The main photoreceptor subtypes, showing R7 and R8 cell specification in each subtype. In the pale subtype, the R7 cell expresses Rh3 (blue), signalling to the R8 cell to take on a pR8 cell fate through a bistable loop composed of Warts (Wts), Melted (Melt) and Yorkie (Yki) and promoting expression of Rh5 (magenta). In the yellow subtype, the R7 cell expresses Spineless (Ss) which promotes Rh4 (orange), while the R8 cell expresses Rh6 (green). The subtypes are found in the specified proportions. (C-C’) Schematic of the Hippo pathway in epithelial tissue growth. Proteins labelled in green regulate R8 cell fate; proteins labelled in grey do not regulate R8 cell fate; proteins labelled in white have not been studied in R8 cell fate. The spectrin cytoskeleton is shown beneath the plasma membrane, highlighting the three spectrin proteins: α-Spec (yellow), β-Spec (cyan) and Kst (magenta). The yellow box (C’) highlights the core kinase cassette. Crb, Crumbs; Ex, Expanded; Hpo, Hippo; Jub, Ajuba; Mats, Mob as tumour suppressor; Mer, Merlin; Sav, Salvador; Sd, Scalloped; Sqh, Spaghetti squash; Wts, Warts; Yki, Yorkie. (D-F) Confocal microscope images of adult D. melanogaster retinas stained with anti-Rh5 (magenta) and anti-Rh6 (green) antibodies. The indicated RNAi lines were driven by lGMR-Gal4. Retinas expressing β-gal RNAi had a wild type ratio of R8 subtypes (D); retinas expressing yki RNAi had almost exclusively pR8 cells (E); retinas expressing wts RNAi had almost exclusively yR8 cells (F). Scale bars are 50μm.
